# Urocanate hydratase (UROC1, UniProt Q96N76)

Organism: Homo sapiens
Cofactors: NAD
EC: 4.2.1.49

## Reactions catalysed
4-Imidazolone-5-propionic acid <=> Urocanic acid + Water
Isomaltose + Water => α-D-Glucose + D-Glucose